An enzyme

## Reaction
  an [L-cysteinylglycine]-S-conjugate + H2O = an L-cysteine-S-conjugate + glycine

## Reactions in KEGG
  R-S-Cysteinylglycine + H2O <=> L-Cysteine-S-conjugate + Glycine (R12514)

## Substrates
  [L-cysteinylglycine]-S-conjugate; H2O

## Products
  L-cysteine-S-conjugate; glycine

Name of this enzyme: cysteinylglycine-S-conjugate dipeptidase
EC 3.4.13.23
Class: Hydrolases > Acting on peptide bonds (peptidases) > Dipeptidases
Systematic name: cysteinylglycine-S-conjugate dipeptide hydrolase
Also called: tpdA (gene name); LAP3 (gene name)

## Comment
  The enzyme participates in a widespread glutathione-mediated detoxification pathway. In animals the activity is usually catalysed by enzymes that have numerous additional activities, such as EC 3.4.11.1, leucyl aminopeptidase, EC 3.4.11.2, membrane alanyl aminopeptidase, and EC 3.4.13.19, membrane dipeptidase. However, in the bacterium Corynebacterium sp. Ax20, which degrades axillary secretions, the enzyme appears to be specific for this task.

## Orthologs
  cysteinylglycine-S-conjugate dipeptidase (tpdA, K23980)

## History
  EC 3.4.13.23 created 2019

## References
  SEMENZA G. Chromatographic purification of cysteinyl-glycinase. Biochim Biophys Acta 24:401-13 (1957) PMID:13436444
  Rankin BB et al. Brush border membrane hydrolysis of S-benzyl-cysteine-p-nitroanilide, and activity of aminopeptidase M. Biochem Biophys Res Commun 96:991-6 (1980) PMID:6108111
  Hirota T et al. Simultaneous purification and properties of dehydropeptidase-I and aminopeptidase-M from rat kidney. Res Commun Chem Pathol Pharmacol 49:435-45 (1985) PMID:2865778
  Josch C et al. Identification of cytosolic leucyl aminopeptidase (EC 3.4.11.1) as the major cysteinylglycine-hydrolysing activity in rat liver. Biol Chem 384:213-8 (2003) PMID:12675513
  Emter R and Natsch A. The sequential action of a dipeptidase and a beta-lyase is required for the release of the human body odorant 3-methyl-3-sulfanylhexan-1-ol from a secreted Cys-Gly-(S) conjugate by Corynebacteria. J Biol Chem 283:20645-52 (2008) PMID:18515361
